Organism: Leptospira borgpetersenii serovar Hardjo-bovis (strain L550)

Sub-pathway: (R)-lactate from methylglyoxal
Step 2 of 2: Hydroxyacylglutathione hydrolase, gene gloB (LBL_1390), UniProt Q051W5, EC 3.1.2.6
  an S-(2-hydroxyacyl)glutathione + H2O = a 2-hydroxy carboxylate + glutathione + H(+) [RHEA:21864]
  Cofactors: Zn(2+)
  Function: Thiolesterase that catalyzes the hydrolysis of S-D-lactoyl-glutathione to form glutathione and D-lactic acid.
  Evidence for the pathway: by sequence model

Pathway: methylglyoxal degradation (secondary metabolite metabolism) in Leptospira borgpetersenii serovar Hardjo-bovis (strain L550).
